# The Picrotoxin (Picrotoxin) Family (TC 8.C.1)

Transporter Classification Database family. Class 8: Accessory Factors Involved in Transport; subclass 8.C: Non-ribosomally synthesized toxins that target channels and carriers.

Picrotoxin (PTX), also known as cocculin, is a poisonous crystalline plant alkaloid, first isolated by Boullay in 1812. It is found primarily in Cocculus indicus and Anamirta cocculus, and it acts as a non-competitve antagonist of GABA A receptors. As GABA itself is an inhibitory neurotransmitter, infusion of picrotoxin has a stimulative effect. Its chemical formula (C30H34O13) includes two substances, picrotoxinin (C16H16O6) and picrotin (C15H18O7). It also binds to and induces conformational changes in the glycine receptor M2-M3 loop (Hawthorne and Lynch 2005). Picrotoxin (PTX) is a non-competitive antagonist of many ligand-gated ion channels, with a site of action believed to be within the ion-conducting pore. In the GABAA receptor, a threonine residue in the second transmembrane domain (M2) is of particular importance for the binding of, and ultimate inhibition by, PTX. An interaction between PTX and three adjacent uncharged polar amino acids at this position of the pore are crucial for PTX-mediated inhibition (Erkkila et al., 2008). PTX-mediated antagonism of alpha3beta4 and alpha7 acetylcholine receptors has been described (Erkkila et al. 2004).